EC 2.4.1.30: 1,3-beta-oligoglucan phosphorylase (BRENDA) (part 2 of 2)

kcat/KM Value [1/(mM*s)]:
- 1.99 (pH 7.0, 30°C recombinant enzyme); Euglena gracilis var. saccharophila [De Doncker 2024]
- 135 (pH 6.5, 50°C recombinant enzyme); Anaerolinea thermophila [De Doncker 2024]

References:
[De Doncker 2024] De Doncker, M.; Vleminckx, S.; Franceus, J.; Vercauteren, R.; Desmet, T. Converting bulk sugars into functional fibers discovery and application of a thermostable beta-1,3-oligoglucan phosphorylase (2024), J. Agric. Food Chem., 72, 10497-10505.